EC 1.8.3.2: thiol oxidase (BRENDA) (part 4 of 4)
Reaction: 2 R'C(R)SH +

Araujo, D.G.; Nakao, L.; Gozzo, P.; Souza, C.D.; Balderrama, V.; Gugelmin, E.S.; Kuczynski, A.P.; Olandoski, M.; de Noronha, L. Expression level of quiescin sulfhydryl oxidase 1 (QSOX1) in neuroblastomas (2014), Eur. J. Histochem., 58, 2228 .
Organisms: Homo sapiens
Protein: QSOX1 (O00391)
Function: physiological function (the extracellular location of QSOX proteins suggests that they may be involved in the remodelling of the extracellular matrix, particularly because QSOX can catalyse the formation of disulfide bridges, which are needed for the appropriate folding and stability of various matrix proteins. The expression of QSOX1 in neuroblastoma tumors may influence its clinical course because this protein is involved in processes such as the maturation of the extracellular matrix and the induction of apoptosis in these tumors)
Localisation: endoplasmic reticulum; extracellular; Golgi apparatus; mitochondrion; secretory granule
Source tissue: brain; neuroblastoma cell (immunohistochemical expression of the protein quiescin sulfhydryl oxidase 1 (QSOX1) in samples obtained from untreated neuroblastomas with the patients' clinical and pathological prognostic factors and clinical course. The immunoexpression of QSOX1 correlates with the type of tumor stroma and is higher in Schwannian stroma-rich tumors. Statistically significant correlation between QSOX1 expression and well-differentiated neuroblastomas)
Application: diagnostics (the expression of QSOX1 in neuroblastoma tumors may influence its clinical course because this protein is involved in processes such as the maturation of the extracellular matrix and the induction of apoptosis in these tumors. The enzyme can be used as a prognostic biomarker to help better discriminate among risk groups)
Names used: QSOx1; quiescin sulfhydryl oxidase 1

Okuda, A.; Matsusaki, M.; Higashino, Y.; Masuda, T.; Urade, R. Disulfide bond formation activity of soybean quiescin sulfhydryl oxidase (2014), FEBS J., 281, 5341-5355 .
Organisms: Glycine max
Protein: cv Jack
Natural substrates and products: RNase A + O2 -> RNase A disulfide + H2O2
Substrates and products: dithiothreitol + O2 -> dithiothreitol disulfide + H2O2 (low activity); recombinant GmQSOX1 expressed in Escherichia coli forms disulfide bonds on reduced and denatured RNase A, but does not show any refolding activity. The reduced and denatured RNase A is effectively refolded by recombinant GmQSOX1 in the presence of the soybean protein disulfide isomerase family protein GmPDIL-2 in the absence of glutathione redox buffer. Low activity withDTT, glutathione is a poor substrate; protein A1aB1b + O2 -> protein A1aB1b disulfide + H2O2 (precursor of the soybean seed storage protein glycinin, recombinantly expressed as His-tagged protein in Escherichia coli strain BL21(DE3). Recombinant GmQSOX1 catalyses disulfide-bond formation but is unable to refold the reduced and denatured precursor A1aB1b into a native form); RNase A + O2 -> RNase A disulfide + H2O2 (recombinant GmQSOX1 catalyses disulfide-bond formation but is unable to refold the reduced and denatured RNase A into a native form, cooperative refolding of unfolded RNase A by rGmQSOX1 and soybean PDI family proteins of group I and group II, overview. Most effective are GmPDIL-2 and GmPDIL-1 with rGmQSOX1)
Cofactors: FAD
Activators (+): soybean PDI family protein (cooperative refolding of unfolded RNase A by rGmQSOX1 and all tested soybean PDI family proteins of group I and group II, but not of group III. Most effective are GmPDIL-2 and GmPDIL-1 with rGmQSOX1. These PDI family proteins contain two classic CGHC motifs in the a and a' domains, except for the group III PDI family proteins, which have nonclassic active centre CXXC motifs. The combination of rGmQSOX1 and GmPDIL-2 with an a-b-b'-a' domain structure shows the highest level of refolding activity, while the GmPDIL-2 C101A/C104A/C440A/C443A mutant, in which all of the cysteines in the two active centres are replaced with alanines, is devoid of cooperative oxidative refolding activity with rGmQSOX1. The refolding activity of rGmQSOX1 combined with the C104A/C443A mutant is 18% of that of rGmQSOX1 combined with wild-type GmPDIL-2. Analysis of the cooperation mechanism, overview)
KM: 0.22 mM for RNAse A (recombinant enzyme, pH 7.4, 25°C); 52.2 mM for dithiothreitol (recombinant enzyme, pH 7.4, 25°C)
kcat: 13.9 s-1 for dithiothreitol (recombinant enzyme, pH 7.4, 25°C); 17.5 s-1 for RNAse A (recombinant enzyme, pH 7.4, 25°C)
kcat/KM: 0.266 mM-1 s-1 for dithiothreitol (recombinant enzyme, pH 7.4, 25°C); 70.45 mM-1 s-1 for RNAse A (recombinant enzyme, pH 7.4, 25°C)
Function: physiological function (enzymes GmQSOX1a,GmQSOX1b, and GmQSOX2a play important roles in protein folding in the endoplasmic reticulum); physiological function (the reduced and denatured RNase A is effectively refolded by recombinant GmQSOX1 in the presence of the soybean protein disulfide isomerase family protein GmPDIL-2 in the absence of glutathione redox buffer. Enzymes GmQSOX1a,GmQSOX1b, and GmQSOX2a play important roles in protein folding in the endoplasmic reticulum)
Subunits: isozyme domain structure, overview; isozyme domain structure, two splicing variants, overview
pH optimum: 7.4 (assay at)
Temperature optimum: 25 °C (assay at)
Cloning: gene GmQSOX1, in two slicing variants GmQSOX1a and GmQSOX1b, DNA and amino acid sequence determination and analysis, sequence comparisons and phylogenetic analysis and tree, recombinant expression of the two variants without the putative signal peptide as soluble His-tagged proteins in Escherichia coli strain Rosetta-gami B (DE3); gene GmQSOX2, DNA and amino acid sequence determination and analysis, sequence comparisons and phylogenetic analysis and tree
Purification: recombinant soluble His-tagged GmQSOX1a and GmQSOX1b from Escherichia coli strain Rosetta-gami B (DE3) by nickel affinity chromatography and gel filtration
Names used: GmQSOX1; GmQSOX2; QSOX; quiescin sulfhydryl oxidase

Israel, B.A.; Kodali, V.K.; Thorpe, C. Going through the barrier coupled disulfide exchange reactions promote efficient catalysis in quiescin sulfhydryl oxidase (2014), J. Biol. Chem., 289, 5274-5284 .
Organisms: Trypanosoma brucei
Natural substrates and products: RNase A + O2 -> RNase A disulfide + H2O2
Substrates and products: dithiothreitol + O2 <=> dithiothreitol disulfide + H2O2; glutathione + O2 <=> glutathione disulfide + H2O2; redox potentials of TbQSOX-bound FAD and of the CIIIXXCIV proximal disulfide, overview. Determining the redox potential of the CIXXCII motif requires isolating the redox-active TRX domain from the HRR-ERV domains to prevent transfer of reducing equivalents from the CIXXCII dithiol to the CIIIXXCIV and FAD centers of TbQSOX, overview
Cofactors: FAD (reduction of the oxidizing FAD cofactor is followed by the strongly favorable reduction of molecular oxygen, mixed disulfide bond formation is accompanied by the generation of a charge transfer complex with the flavin cofactor. Generation of a 5-deaza-FAD-substituted enzyme by reconstituting the apoprotein with the flavin analogue. Redox potentials of TbQSOX-bound FAD and of the CIIIXXCIV proximal disulfide, overview)
KM: stopped-flow kinetic measurements; 0.03 mM for dithiothreitol (mutant CIPHCII, pH 7.0, 25°C); 0.04 mM for RNAse A (mutant CIPHCII, pH 7.0, 25°C); 0.17 mM for dithiothreitol (wild-type enzyme, pH 7.0, 25°C); 0.22 mM for dithiothreitol (mutant CIGPCII, pH 7.0, 25°C); 0.32 mM for RNAse A (mutant CIGPCII, pH 7.0, 25°C); 0.36 mM for RNAse A (wild-type enzyme, pH 7.0, 25°C)
kcat: 0.79 s-1 for RNAse A (mutant CIPHCII, pH 7.0, 25°C); 0.9 s-1 for dithiothreitol (mutant CIPHCII, pH 7.0, 25°C); 11 s-1 for RNAse A (mutant CIGPCII, pH 7.0, 25°C); 13.7 s-1 for dithiothreitol (mutant CIGPCII, pH 7.0, 25°C); 21.9 s-1 for RNAse A (wild-type enzyme, pH 7.0, 25°C); 45.1 s-1 for dithiothreitol (wild-type enzyme, pH 7.0, 25°C)
kcat/KM: 19.75 mM-1 s-1 for RNAse A (mutant CIPHCII, pH 7.0, 25°C); 30 mM-1 s-1 for dithiothreitol (mutant CIPHCII, pH 7.0, 25°C); 34.4 mM-1 s-1 for RNAse A (mutant CIGPCII, pH 7.0, 25°C); 60.8 mM-1 s-1 for RNAse A (wild-type enzyme, pH 7.0, 25°C); 62.3 mM-1 s-1 for dithiothreitol (mutant CIGPCII, pH 7.0, 25°C); 265.3 mM-1 s-1 for dithiothreitol (wild-type enzyme, pH 7.0, 25°C)
Function: evolution (mechanistic parallels between the eukaryotic QSOX enzymes and the DsbA/B system catalyzing disulfide bond generation in the bacterial periplasm are detected suggesting that the strategy of linked disulfide exchanges may be exploited in other catalysts of oxidative protein folding); in the redox center, CXXC motif of the thioredoxin domain is comparatively oxidizing, consistent with an ability to transfer disulfide bonds to a broad range of thiol substrates. In contrast, the proximal CXXC disulfide in the ERV (essential for respiration and vegetative growth) domain of TbQSOX is strongly reducing, representing a major apparent thermodynamic barrier to overall catalysis. Reduction of the oxidizing FAD cofactor is followed by the strongly favorable reduction of molecular oxygen, role of a mixed disulfide intermediate between thioredoxin and ERV domains, overview. Mixed disulfide bond formation is accompanied by the generation of a charge transfer complex with the flavin cofactor providing thermodynamic coupling among the three redox centers of QSOX and avoids the strongly uphill mismatch between the formal potentials of the thioredoxin and ERV disulfides. Domain organization of TbQSOX together with key catalytic steps deduced from studies of both metazoan and protist QSOXs, overview
Variants: the wild-type CGAC motif in the thioredoxin domain of enzyme TbQSOX is replaced by the more oxidizing CPHC or more reducing CGPC sequence, resulting in mutants CIPHCII and CIGPCII. Construction of a truncated mutant containing only the thioredoxin domain TbQSOX-TRX, corresponding to residues 20-199
Subunits: domain organization of TbQSOX together with key catalytic steps deduced from studies of both metazoan and protist QSOXs, overview
pH optimum: 7 (assay at)
Temperature optimum: 25 °C (assay at)
Crystal structure: TbQSOX crystal structure analysis, PDB ID 3QD9
Names used: QSOX; quiescin sulfhydryl oxidase

Soloviev, M.; Esteves, M.P.; Amiri, F.; Crompton, M.R.; Rider, C.C. Elevated transcription of the gene QSOX1 encoding quiescin Q6 sulfhydryl oxidase 1 in breast cancer (2013), PLoS ONE, 8, e57327 .
Organisms: Homo sapiens
Protein: QSOX1 (O00391)
Cofactors: FAD
Function: evolution (the enzyme belongs to a family of flavin adenine dinucleotide (FAD)-dependent sulfhydryl oxidases)
Source tissue: breast cancer cell (expression analysis of a panel of cDNAs derived from 50 clinically-graded normal and malignant breast tissue samples for the expression of QSOX1 mRNAs, significant correlation between relative transcript level and clinical grade malignant breast tumors); T-47D cell
Cloning: gene QSOX1, DNA and amino acid sequence determination and analysis, quantitative real-time PCR enzyme expression analysis, two putative alternative splicing variants might contribute to the differences in expression level between exon 7 and the 3'UTR are QSOX1d and QSOX1e. In QSOX1d the thioredoxin TRX1 domain remains intact, whilst the TRX2 and HRR domains are removed completely, making these isoforms similar to plant QSOXs which lack the second Trx domain but have the same three redox sites. TRX1 is truncated at its C-terminus in QSOX1e and both of the splicing
Application: diagnostics (QSOX1 is a potential prognostic marker which may prove of use in the staging of breast tumours and the stratification of breast cancer patients)
Names used: QSOx1; quiescin Q6 sulfhydryl oxidase 1

Wu, W.; Clem, R.J.; Rohrmann, G.F.; Passarelli, A.L. The baculovirus sulfhydryl oxidase Ac92 (P33) interacts with the Spodoptera frugiperda P53 protein and oxidizes it in vitro (2013), Virology, 447, 197-207 .
Organisms: Autographa californica nucleopolyhedrovirus
Protein: P33 (P41480) (AcMNPV)
Substrates and products: dithiothreitol + O2 <=> dithiothreitol disulfide + H2O2; protein SfP53 + O2 -> protein SfP53 disulfide + H2O2; reduced thioredoxin + O2 <=> thioredoxin disulfide + H2O2
Cofactors: FAD
Function: malfunction (silencing Sfp53 expression does not rescue the ability of an ac92-knockout virus to produce infectious virus. Similarly, ac92 expression does not affect SfP53-stimulated caspase activity or the localization of SfP53. Although Ac92 binds to SfP53 during AcMNPV replication and oxidizes SfP53 in vitro, no effects of this interaction on AcMNPV replication in cultured cells can be detected. Overexpression or silencing of Ac92 during virus infection does not affect SfP53 accumulation); physiological function (the Autographa californica M nucleopolyhedrovirus (AcMNPV) sulfhydryl oxidase Ac92 is essential for production of infectious virions. Ac92 also interacts with human protein p53 and enhances human p53-induced apoptosis in insect cell. Enzyme Ac92 interacts with protein SfP53 from Spodoptera frugiperda in infected Sf9 cells and oxidizes SfP53 in vitro. Ac92 does not affect the cellular localization of SfP53 and partially co-localizes with SfP53 in Sf9 cells. Ac92 does not interact with or oxidize a mutant of SfP53 predicted to lack DNA binding. Ac92 possibly prevents DNA binding of SfP53. Ac92 expression does not stimulate significant caspase activity on its own, nor does it stimulate HA-SfP53-mediated caspase activation above levels induced by SfP53 alone or with an empty vector in transfected Sf9 cells)
Source tissue: recombinant baculovirus in Spodoptera frugiperda SF9 insect cells
Variants: construction of a mutant ac92-knockout virus
Names used: Ac92; FAD-linked sulfhydryl oxidase (UniProt); P33; sulfhydryl oxidase

Alibardi, L. Immunocytochemical localization of sulfhydryl oxidase in mammalian epidermis suggests that the enzyme cross-links keratins in the granular and transitional corneous layers (2017), Acta Zool., 98, 32-37 .
Organisms: Homo sapiens, Mesocricetus auratus, Ornithorhynchus anatinus, Osphranter rufus
Protein: QSOX2 (Q6ZRP7) [Homo sapiens]; Qsox2 (A0A1U7R8Y5) [Mesocricetus auratus]
Function: physiological function (epidermal sulfhydryl oxidase mainly cross-links keratins or keratins with other proteins within the corneous core of keratinocytes of the stratum granulare and of the transitional layer. The presence of disulphide bonds in corneocytes and of isopeptide bonds in the cell cornified envelope determines the high chemical, mechanical and antimicrobial resistance of the corneous layer) [Ornithorhynchus anatinus, Homo sapiens, Mesocricetus auratus, Osphranter rufus]
Source tissue: skin (prevalent labelling in the granular, transitional and lowermost part of the stratum corneous layer) [Ornithorhynchus anatinus, Homo sapiens, Mesocricetus auratus, Osphranter rufus]
Names used: sulfhydryl oxidase [Ornithorhynchus anatinus, Homo sapiens, Mesocricetus auratus, Osphranter rufus]

Franca, K.C.; Martinez, P.A.; Prado, M.L.; Lo, S.M.; Borges, B.E.; Zanata, S.M.; San Martin, A.; Nakao, L.S. Quiescin/sulfhydryl oxidase 1b (QSOX1b) induces migration and proliferation of vascular smooth muscle cells by distinct redox pathways (2020), Arch. Biochem. Biophys., 679, 108220 .
Organisms: Rattus norvegicus
Function: physiological function (the extracellular enzyme (QSOX1b) transduces migratory and mitogenic responses in primary vascular smooth muscle cells by distinct pathways. The migratory pathway is triggered by active QSOX1b and depends on hydrogen peroxide from Nox1-derived superoxide. The enzyme has a role in neointima formation in balloon-injured rat carotid)
Localisation: extracellular
Variants: C452S (inactive enzyme); C455S (inactive enzyme)
Names used: QSOX; QSOX1b; quiescin/sulfhydryl oxidase 1b

Nivala, O.; Faccio, G.; Arvas, M.; Permi, P.; Buchert, J.; Kruus, K.; Mattinen, M.-L. Characterization of sulfhydryl oxidase from Aspergillus tubingensis (2017), BMC Biochem., 18, 15 .
Organisms: Aspergillus tubingensis, Aspergillus tubingensis D-85248
Substrates and products: 2 D-cysteine + O2 -> D-cystine + H2O2 [Aspergillus tubingensis, Aspergillus tubingensis D-85248]; 2 dithiothreitol + O2 -> dithiothreitol disulfide + H2O2 [Aspergillus tubingensis, Aspergillus tubingensis D-85248]; 2 glutathione + O2 -> glutathione disulfide + H2O2 (the enzyme prefers glutathione as a substrate over cysteine and dithiothreitol) [Aspergillus tubingensis, Aspergillus tubingensis D-85248]; peptide- and protein-bound sulfhydryl groups in bikunin, gliotoxin, holomycin, insulin B chain, and ribonuclease A, are not oxidised by the enzyme [Aspergillus tubingensis, Aspergillus tubingensis D-85248]
Cofactors: FAD (the enzyme contains a non-covalently bound flavin cofactor) [Aspergillus tubingensis]
Inhibitors (-): zinc sulfate (10 mM, completely inhibited) [Aspergillus tubingensis]
KM: 0.8 mM for glutathione (pH 7.4, 20°C) [Aspergillus tubingensis]
Function: evolution (based on the analysis of 33 fungal genomes, sulfhydryl oxidase (SOX) encoding genes are close to nonribosomal peptide synthetases (NRPS) but not with polyketide synthases (PKS). In the phylogenetic tree, constructed from 25 SOX and thioredoxin reductase sequences from IPR000103 InterPro family, the enzyme (AtSOX) is evolutionary closely related to other Aspergillus SOXs. Oxidoreductases involved in the maturation of nonribosomal peptides of fungal and bacterial origin (GliT, HlmI and DepH) are evolutionary closely related to AtSOX whereas fungal thioreductases are more distant) [Aspergillus tubingensis]; physiological function (SOXs could be involved in the secondary metabolism and act as an accessory enzyme in the production of nonribosomal peptides) [Aspergillus tubingensis]
Localisation: extracellular [Aspergillus tubingensis]
Molecular weight: 55000 Da [Aspergillus tubingensis]
pH optimum: 6.5 [Aspergillus tubingensis]
pH stability: 4-8.5 (retains more than 80% of the initial activity in a pH range 4-8.5 within 20 h) [Aspergillus tubingensis]
Thermal stability: 40 °C (the enzyme retains 89% of the initial activity after 20 h incubation) [Aspergillus tubingensis]; 50 °C (the enzyme retains 75% of the initial activity after 20 h incubation) [Aspergillus tubingensis]; 60 °C (the enzyme retains 18% of the initial activity after 20 h incubation) [Aspergillus tubingensis]; 70 °C (the enzyme is inactivated within 15 min) [Aspergillus tubingensis]
Names used: AtSOX [Aspergillus tubingensis]; sulfhydryl oxidase [Aspergillus tubingensis]

Du, N.; Wei, Z.C.; Deng, Y.Y.; Zhang, Y.; Tang, X.J.; Li, P.; Huang, Y.B.; Zeng, Q.H.; Wang, J.J.; Zhang, M.W.; Liu, G. Characterization of recombinant rice quiescin sulfhydryl oxidase and its improvement effect on wheat flour-processing quality (2020), Food Chem., 333, 127492 .
Organisms: Oryza sativa Japonica Group
Protein: QSOX1 (Q6AUC6)
Substrates and products: 2 D-cysteine + O2 -> D-cystine + H2O2; 2 dithiothreitol + O2 -> dithiothreitol disulfide + H2O2 (highest sulfhydryl oxidation activity using dithiothreitol as a substrate)
Cofactors: FAD
Specific activity: 1.96 µmol/min/mg (substrate: dithiothreitol, pH 8.0, 60°C)
pH optimum: 8
Temperature optimum: 60 °C
Thermal stability: 80 °C (1 h, the enzyme retains 50% of its maximum activity)
Cloning: expression in Escherichia coli Rosetta-gamiB (DE3) cells
Application: food industry (application in flour-processing industry. Supplementation with recombinant rice quiescin sulfhydryl oxidase (rQSOX) improves the farinograph properties of dough, indicated by the increased dough stability time and decreases degree of softening, and enhanced viscoelastic properties of the dough. Addition of rQSOX (10 IU/g flour) provides remarkable improvement in specific volume (37%) and springiness (17%) of the steamed bread, and significantly reduces the hardness by half, which is attributed to the strengthened gluten network)
Names used: QSOX; quiescin sulfhydryl oxidase

Zheng, W.; Liu, F.; Du, F.; Yang, F.; Kou, X.; He, Y.; Feng, H.; Fan, Q.; Luo, E.; Min, H.; Miao, J.; Cui, L.; Cao, Y. Characterization of a sulfhydryl oxidase from Plasmodium berghei as a target for blocking parasite transmission (2020), Front. Cell. Infect. Microbiol., 10, 311 .
Organisms: Plasmodium berghei, Plasmodium berghei ANKA 2.34
Substrates and products: 2 dithiothreitol + O2 -> dithiothreitol disulfide + H2O2 [Plasmodium berghei, Plasmodium berghei ANKA 2.34]
Function: drug target (QSOX is a potential target for blocking parasite transmission) [Plasmodium berghei]; malfunction (Pbqsox deletion (DELTApbqsox) does not affect asexual intraerythrocytic development, but reduces exflagellation of male gametocytes as well as formation and maturation of ookinetes. Pbqsox deletion also leads to a significant increase in the reduced thiol groups of ookinete surface proteins) [Plasmodium berghei]; physiological function (the enzyme catalyzes the insertion of disulfide bonds into unfolded, reduced proteins. It is required for parasite sexual development especially for ookinete maturation) [Plasmodium berghei]
Localisation: cytoplasm [Plasmodium berghei]; plasma membrane (of gametes and ookinetes) [Plasmodium berghei]
Source tissue: gametocyte [Plasmodium berghei]; germ cell [Plasmodium berghei]; not expressed in asexual erythrocytic stages [Plasmodium berghei]; ookinete [Plasmodium berghei]
Names used: QSOX [Plasmodium berghei]; quiescin sulfhydryl oxidase [Plasmodium berghei]

Kuang, W.; Zhang, H.; Wang, M.; Zhou, N.-Y.; Deng, F.; Wang, H.; Gong, P.; Hu, Z. Three conserved regions in baculovirus sulfhydryl oxidase P33 are critical for enzymatic activity and function (2017), J. Virol., 91, e01158-17 .
Organisms: Autographa californica nucleopolyhedrovirus
Protein: P33 (P41480)
Substrates and products: 5,5'-dithiobis(2-nitrobenzoic acid) + O2 -> ? + H2O
kcat: 0.188 s-1 for 5,5'-dithiobis(2-nitrobenzoic acid) (pH 7.4, 37°C, dimer interface mutant E174A/H227A); 0.19 s-1 for 5,5'-dithiobis(2-nitrobenzoic acid) (pH 7.4, 37°C, dimer interface mutant E174K); 0.31 s-1 for 5,5'-dithiobis(2-nitrobenzoic acid) (pH 7.4, 37°C, active site mutant H161A); 0.37 s-1 for 5,5'-dithiobis(2-nitrobenzoic acid) (pH 7.4, 37°C, dimer interface mutant H227A); 0.411 s-1 for 5,5'-dithiobis(2-nitrobenzoic acid) (pH 7.4, 37°C, dimer interface mutant E174A); 0.9 s-1 for 5,5'-dithiobis(2-nitrobenzoic acid) (pH 7.4, 37°C, salt bridge mutant R127E); 1.048 s-1 for 5,5'-dithiobis(2-nitrobenzoic acid) (pH 7.4, 37°C, salt bridge mutant R127A/E183A); 1.165 s-1 for 5,5'-dithiobis(2-nitrobenzoic acid) (pH 7.4, 37°C, salt bridge mutant E183R); 1.19 s-1 for 5,5'-dithiobis(2-nitrobenzoic acid) (pH 7.4, 37°C, salt bridge mutant R127E/E183R); 1.275 s-1 for 5,5'-dithiobis(2-nitrobenzoic acid) (pH 7.4, 37°C, wild-type enzyme); 1.36 s-1 for 5,5'-dithiobis(2-nitrobenzoic acid) (pH 7.4, 37°C, salt bridge mutant E183D)
Function: physiological function (sulfhydryl oxidase P33 is necessary for budded virus (BV) production and multinucleocapsid occlusion-derived virus (ODV) formation)
Variants: E174A (dimer interface mutant. The kcat-value of the mutant enzyme is 3.1fold lower than the value of the wild-type enyme); E174A/H227A (dimer interface mutant. The kcat-value of the mutant enzyme is 6.8fold lower than the value of the wild-type enyme); E174K (dimer interface mutant. The kcat-value of the mutant enzyme is 6.7fold lower than the value of the wild-type enyme); E183D (salt bridge mutant. The kcat-value of the mutant enzyme is 1.2fold lower than the value of the wild-type enyme); E183R (salt bridge mutant. The kcat-value of the mutant enzyme is 1.1fold higher than the value of the wild-type enyme); H114A (active-site mutant. The occlusion bodies (OBs) of the mutant have a ragged surface and contain mostly occlusion-derived virus with a single nucleocapsid (ODVs). The occlusion bodies (OBs) of the mutant contain lower numbers of ODVs and have a significantly reduced oral infectivity in comparison to control virus. The kcat-value of the mutant enzyme is 4.1fold lower than the value of the wild-type enyme); H161A (active site mutant. kcat value is too low to be reliably quantitated); H227A (dimer interface mutant. The kcat-value of the mutant enzyme is 3.4fold lower than the value of the wild-type enyme); H227D (dimer interface mutant. The occlusion bodies (OBs) of the mutant contain lower numbers of ODVs and have a significantly reduced oral infectivity in comparison to control virus. kcat value is too low to be reliably quantitated); Q235A (active site mutant. kcat value is too low to be reliably quantitated); R127A/E183A (salt bridge mutant. The occlusion bodies (OBs) of the mutant have a ragged surface and contain mostly occlusion-derived virus with a single nucleocapsid (ODVs). The occlusion bodies (OBs) of the mutant contain lower numbers of ODVs and have a significantly reduced oral infectivity in comparison to control virus. The kcat-value of the mutant enzyme is 1.2fold lower than the value of the wild-type enyme); R127E (salt bridge mutant. The kcat-value of the mutant enzyme is 1.4fold lower than the value of the wild-type enyme); R127E/E183R (salt bridge mutant. The kcat-value of the mutant enzyme is 1.1fold lower than the value of the wild-type enyme)
Crystal structure: vapor diffusion sitting drops method at 16°C
Cloning: expression in Escherichia coli strain BL21(DE3)
Names used: AcMNPV P33; sulfhydryl oxidase, P33

Kobayashi, J.; Sasaki, D.; Hara, K.Y.; Hasunuma, T.; Kondo, A. Enzymatic improvement of mitochondrial thiol oxidase Erv1 for oxidized glutathione fermentation by Saccharomyces cerevisiae (2017), Microb. Cell fact., 16, 44 .
Organisms: Saccharomyces cerevisiae, Saccharomyces cerevisiae NBRC 10505
Substrates and products: 2 glutathione + O2 -> glutathione disulfide + H2O2 [Saccharomyces cerevisiae, Saccharomyces cerevisiae NBRC 10505]; gamma-glutamylcysteine + O2 -> ? [Saccharomyces cerevisiae, Saccharomyces cerevisiae NBRC 10505]
KM: 3-3.5 mM for glutathione (pH 7.0, 30°C, mutant enzyme N34A) [Saccharomyces cerevisiae]; 4.4 mM for glutathione (pH 7.0, 30°C, wild-type enzyme) [Saccharomyces cerevisiae]; 12 mM for glutathione (pH 7.0, 30°C, mutant enzyme S32T) [Saccharomyces cerevisiae]; 13 mM for glutathione (pH 7.0, 30°C, mutant enzyme S32A) [Saccharomyces cerevisiae]; 40.5 mM for glutathione (pH 7.0, 30°C, mutant enzyme S32A/N34A) [Saccharomyces cerevisiae]; 41.2 mM for glutathione (pH 7.0, 30°C, mutant enzyme S32T/N34A) [Saccharomyces cerevisiae]
kcat: 0.0002 s-1 for glutathione (pH 7.0, 30°C, mutant enzyme S32A) [Saccharomyces cerevisiae]; 0.00083 s-1 for glutathione (pH 7.0, 30°C, wild-type enzyme) [Saccharomyces cerevisiae]; 0.0017 s-1 for glutathione (pH 7.0, 30°C, mutant enzyme S32T) [Saccharomyces cerevisiae]; 0.0033 s-1 for glutathione (pH 7.0, 30°C, mutant enzyme S32T/N34A) [Saccharomyces cerevisiae]; 0.0042 s-1 for glutathione (pH 7.0, 30°C, mutant enzyme N34A) [Saccharomyces cerevisiae]; 0.007 s-1 for glutathione (pH 7.0, 30°C, mutant enzyme S32A/N34A) [Saccharomyces cerevisiae]
Localisation: mitochondrion [Saccharomyces cerevisiae]
Variants: D24A (the mutant enzyme oxidizes GSH and gamma-glutamylcysteine at much lower rates than the wild-type enzyme) [Saccharomyces cerevisiae]; N131A (the mutant enzyme oxidizes GSH and gamma-glutamylcysteine at much lower rates than the wild-type enzyme) [Saccharomyces cerevisiae]; N34A (enhancement of catalytic activity for GSH, whereas the catalytic activity for gamma-glutamylcysteine remains unchanged. The mutant enzyme shows slightly decreased maximum temperatures at 55°C (compared to 60°C for the wild-type enzyme)) [Saccharomyces cerevisiae]; N34Q (the mutant enzyme oxidizes GSH more efficiently (201%) than the wild-type enzyme) [Saccharomyces cerevisiae]; P129A (the mutant enzyme oxidizes GSH and gamma-glutamylcysteine at much lower rates than the wild-type enzyme) [Saccharomyces cerevisiae]; S32A (the mutant enzyme oxidizes GSH more efficiently (169%) than the wild-type enzyme. About 1.5fold increase in GSSG production compared to that of the parental ERV1 gene) [Saccharomyces cerevisiae]; S32A/N34A (the mutant enzyme oxidizes GSH more efficiently (240%) than the wild-type enzyme and shows comparable activity for gamma-glutamylcysteine (96%). The mutant enzyme shows slightly decreased maximum temperatures at 55°C (compared to 60°C for the wild-type enzyme)) [Saccharomyces cerevisiae]; S32T (the mutant enzyme oxidizes GSH more efficiently (178%) than the wild-type enzyme) [Saccharomyces cerevisiae]; S32T/N34A (the mutant enzyme shows almost the same activity for GSH (192%) compared to mutant enzyme S32A, S32T, and N34A, and high activity for gamma-glutamylcysteine (161%). The mutant enzyme shows slightly decreased maximum temperatures at 55°C (compared to 60°C for the wild-type enzyme)) [Saccharomyces cerevisiae]; W132A (the mutant enzyme oxidizes GSH and gamma-glutamylcysteine at much lower rates than the wild-type enzyme) [Saccharomyces cerevisiae]
Temperature optimum: 55 °C (mutant ezymes N34A, S32A/N34A and S32T/N34A) [Saccharomyces cerevisiae]; 60 °C (wild-type enzyme and mutant enzymes S32A and S32R) [Saccharomyces cerevisiae]
Thermal stability: 59.1 °C (T1/2, mutant enzyme S32A/N34A) [Saccharomyces cerevisiae]; 62 °C (T1/2, mutant enzyme S32T/N34A) [Saccharomyces cerevisiae]; 64.1 °C (T1/2, mutant enzyme N34A) [Saccharomyces cerevisiae]; 68.8 °C (T1/2, mutant enzyme S32T) [Saccharomyces cerevisiae]; 69.3 °C (T1/2, mutant enzyme S32A) [Saccharomyces cerevisiae]; 90 °C (T1/2 is below 90°C, wild-type enzyme) [Saccharomyces cerevisiae]
Cloning: expression in Escherichia coli Rosetta(DE3)pLysS strain [Saccharomyces cerevisiae]
Names used: thiol oxidase Erv1 [Saccharomyces cerevisiae]

Javitt, G.; Grossman-Haham, I.; Alon, A.; Resnick, E.; Mutsafi, Y. Tal Ilani, and Deborah Fass cis-Proline mutants of quiescin sulfhydryl oxidase 1 with altered redox properties undermine extracellular matrix integrity and cell adhesion in fibroblast cultures (2019), Protein Sci., 28, 228-238 .
Organisms: Mus musculus
Protein: Qsox1 (Q8BND5)
Substrates and products: 2 dithiothreitol + O2 -> dithiothreitol disulfide + H2O2
Function: malfunction mutations at a cis-proline in QSOX1 that is conserved across the thioredoxin superfamily result in QSOX1 variants that showed a striking detrimental effect when added exogenously to fibroblasts. They severely disrupt the extracellular matrix and cell adhesion, even in the presence of naturally secreted, wild-type enzyme (QSOX1); physiological function among other potential functions, QSOX1 supports extracellular matrix assembly in fibroblast cultures
Localisation: extracellular
Source tissue: fibroblast
Names used: QSOx1; quiescin sulfhydryl oxidase 1
Temperature Stability [°C]: 56.2 midpoint of thermal denaturation, mutant enzyme H72A/P119S; 62.4 midpoint of thermal denaturation, wild-type enzyme; 63.2 midpoint of thermal denaturation, mutant enzyme P119S; 63.2 midpoint of thermal denaturation, mutant enzyme P119T; 67.9 midpoint of thermal denaturation, mutant enzyme H72A